OR6A2-mediated olfactory signaling via G-alpha-olf ("olfactory", activating adenylate cyclase) following activation by octanal (Human).
GO-CAM causal activity model. Organism: Homo sapiens.
Gene products: ADCY3, GNAL, OR6A2

Activities in causal order:
1. G protein-coupled olfactory receptor activity, enabled by OR6A2 [direct assay: PMID 41570822]
   input: GNAL [PMID 41570822]
   occurs in: plasma membrane (part of olfactory epithelium) [PMID 41570822]
   part of: adenylate cyclase-activating G protein-coupled receptor signaling pathway (part of detection of chemical stimulus involved in sensory perception of smell) [PMID 41570822]
   small-molecule activator (+): octanal
   directly positively regulates (+) step 2 (GNAL G protein activity)

2. G protein activity, enabled by GNAL [sequence similarity: GO_REF:0000024]
   occurs in: cytoplasmic side of plasma membrane (part of olfactory epithelium) [GO_REF:0000024]
   part of: adenylate cyclase-activating G protein-coupled receptor signaling pathway (part of sensory perception of smell) [GO_REF:0000024]
   directly positively regulates (+) step 3 (ADCY3 adenylate cyclase activity) [sequence similarity: GO_REF:0000024]

3. adenylate cyclase activity, enabled by ADCY3 [sequence similarity: GO_REF:0000024]
   occurs in: plasma membrane (part of olfactory epithelium) [GO_REF:0000024]
   output: 3',5'-cyclic AMP [GO_REF:0000024]
   part of: adenylate cyclase-activating G protein-coupled receptor signaling pathway (part of sensory perception of smell) [GO_REF:0000024]